Reaction: C00148_biomass (MNXM496856) + a tRNAPro (MNXM90667) = L-Prolyl-tRNA(Pro) (MNXM732984)
Not balanced or not checked.
Compounds:
- C00148_biomass (MNXM496856; seedM:cpd29886)
- a tRNAPro (MNXM90667; metacycM:PRO-tRNAs), C28H34N11O21P3*, charge -3, SMILES [*]OP(=O)([O-])OC[C@H]1O[C@@H](N2C=CC(N)=NC2=O)[C@H](O)[C@@H]1OP(=O)([O-])OC[C@H]1O[C@@H](N2C=CC(N)=NC2=O)[C@H](O)[C@@H]1OP(=O)([O-])OC[C@H]1O[C@@H](N2C=NC3=C(N)N=CN=C32)[C@H](O)[C@@H]1O
- L-Prolyl-tRNA(Pro) (MNXM732984; seedM:cpd12164)

The same reaction in each source database:
- ModelSEED: L-Prolyl-tRNA(Pro) = tRNA(Pro) + C00148_biomass

Names: Bc19

Source identifiers: ModelSEED rxn31618
MetaNetX MNXR179933
